Organism: Homo sapiens
Source: miRTarBase
Content: experimentally tested microRNA to target interactions; genes are those of the organism named

Weak evidence from HITS-CLIP, PMID 19536157 (7):
CDH7, IFIT1, METTL8, MYCBP2, RLN1, ZNF292, ZPBP

Weak evidence from HITS-CLIP, PMID 21572407 (1):
- ZBTB7A (zinc finger and BTB domain containing 7A)

Weak evidence from HITS-CLIP, PMID 23313552 (6):
- MYBL1 (MYB proto-oncogene like 1)
- WNK1 (WNK lysine deficient protein kinase 1)
- NR3C1 (nuclear receptor subfamily 3 group C member 1)
- TFRC (transferrin receptor)
- SLC12A6 (solute carrier family 12 member 6)
- XTBD1 (XRN2 binding domain containing 1)

Weak evidence from HITS-CLIP, PMID 23824327 (12):
- HNRNPDL (heterogeneous nuclear ribonucleoprotein D like)
- MIA3 (MIA SH3 domain ER export factor 3)
- AP5M1 (adaptor related protein complex 5 subunit mu 1)
- AFF4 (ALF transcription elongation factor 4)
- NCOA3 (nuclear receptor coactivator 3)
- VAPA (VAMP associated protein A)
- AKIP1 (A-kinase interacting protein 1)
- SLC25A32 (solute carrier family 25 member 32)
- ZNF638 (zinc finger protein 638)
- KIF1B (kinesin family member 1B)
- HOXB6 (homeobox B6)
- FYB1 (FYN binding protein 1)

Weak evidence from HITS-CLIP, PMID 27418678 (4):
- TMEM182 (transmembrane protein 182)
- BRD3 (bromodomain containing 3)
- MR1 (major histocompatibility complex, class I-related)
- GABRA4 (gamma-aminobutyric acid type A receptor subunit alpha4)

Weak evidence from HITS-CLIP, PMID 28735896 (1):
CNRIP1

Weak evidence from PAR-CLIP, HITS-CLIP, PMID 21572407 (3):
ARID5B LONRF3 ZBTB18

Weak evidence from PAR-CLIP, PMID 20371350 (13):
NPTX1 RPS16 TNIP2 PPIF MYLIP ZNF460 SON DSPP ATRAID SETD5 PMAIP1 NOLC1 MASTL

Weak evidence from PAR-CLIP, PMID 21572407 (19):
SAR1A PGAM4 C8orf33 CHMP2B TRIM8 CSNK1G3 CBX5 AGO3 YY1 SNX10 PANK3 ARGLU1 ZNF223 HOXC8 ZBTB41 LNPK FOXO3 TTC8 NUFIP2

Weak evidence from PAR-CLIP, PMID 22012620 (15):
AMOTL1 ARGFX BCLAF3 BTBD1 CCT5 COL19A1 ERGIC2 MYCN PIGM SERF1A SERF1B SOCS3 SPIN4 TMED3 ZNF326

Weak evidence from PAR-CLIP, PMID 22100165 (4):
ERP44, CREBZF, HINT1, PLEKHA2

Weak evidence from PAR-CLIP, PMID 22291592 (1):
COQ10B

Weak evidence from PAR-CLIP, PMID 23446348 (20):
ARK2N ATXN1 CSRNP3 DVL3 ELK4 GRIK5 L2HGDH NR2C2 PLAG1 RPL41 RPL5 SCAMP1 TMEM100 VMA21 XKR6 ZFP36 ZFP62 ZNF180 ZNF703 ZXDA

Weak evidence from PAR-CLIP, PMID 23592263 (10):
TNRC6A, RGL2, MRPS14, SRSF3, NAA50, BRWD3, USP46, SMG1, COASY, AGO2

Weak evidence from PAR-CLIP, PMID 24398324 (3):
- MBD2 (methyl-CpG binding domain protein 2)
- MAPK8 (mitogen-activated protein kinase 8)
- AVPR1A (arginine vasopressin receptor 1A)

Weak evidence from PAR-CLIP, PMID 26701625 (1):
- RSPO1 (R-spondin 1)

Weak evidence from PAR-CLIP, PMID 27292025 (3):
DTWD1, IL6R, ANGEL2

microRNA: hsa-miR-4795-3p
